An enzyme class
Reactions measured:
- H2O + L-Gulono-1,4-lactone <-> L-Gulonate
- H2O + D-Galactono-1,4-lactone <-> D-Galactonate
- H2O + 1,4-Lactone <-> 4-Hydroxyacid
- H2O + 5-Valerolactone <-> 5-Hydroxypentanoate
- H2O + gamma-Nonalactone <-> 4-Hydroxynonanoic acid
- H2O + gamma-Caprolactone <-> 4-Hydroxyhexanoic acid
- H2O + 5-(Thiobutyl)butyrolactone <-> Unknown

EC 3.1.1.25, 1,4-lactonase (SABIO-RK enzyme)
Other names: 1,4-lactone hydroxyacylhydrolase; gamma-lactonase
Class: Hydrolases > Acting on ester bonds > Carboxylic ester hydrolases